Possible Homo sapiens genes, matched automatically to the figure's text: CD40LG, CSF2, IL2, IL1A, TIRAP, TNFRSF1A, RORC, STAT1, CCL2, TICAM1, PIK3CA, TRAF6, STAT6, IKBKB, RELA, XIAP, CCR5, CD80, IL1R1, FOXP3, IL10, TLR5, IL6, CCL5, CXCL8, CXCL10, ICAM1, NFKB1, HLA-E, JAK2, NLRP3, TLR9, IL18, BIRC3, RIPK1, TOLLIP, MAP2K3, IRF3

Caption: Evaluation of genes regulated by butyrate in controls and patients with UC. Gene expression was analyzed using PCR arrays for genes involved in antibacterial response and innate and adaptive immune responses in sigmoidal biopsies; data was logarithm transformed, mean values for significantly regulated genes were back transformed, and Log2 fold changes (FC) were calculated between butyrate 1.6 mM and none for each gene in controls (n = 8) and patients with UC (n = 8). a Heatmap displaying changes in biopsy gene expression by 1.6 mM butyrate. FC are displayed as colors ranging from blue (down-regulation) to red (up-regulation) as shown in the key and columns are clustered using correlation distance. Non-significant regulations are shown in white. b Visual representation of the analyzed genes in prediction of the biological functions Inflammatory response and Binding of leucocytes using Ingenuity Pathway Analysis (IPA). Analyses were performed for controls (left) and patients with UC (right). Up-regulated genes are shown in red, down-regulated genes in green, and detected but not significantly regulated genes in gray. The intensity of the color in a node indicates the degree of up- or down-regulation. Orange lines and nodes indicate predicted up-regulation, whereas blue lines and nodes indicate predicted down-regulation. The intensity of the color in a node indicates the degree of predicted up- or down-regulation. Broken edge lines indicate indirect relationship. The shapes of the nodes reflect the functional class of each gene product: transcriptional regulator (horizontal ellipse), transmembrane receptor (vertical ellipse), enzyme (rhombus), cytokine/growth factor (square), kinase (triangle), and complex/group/other (circle).
Paper: The Anti-inflammatory Immune Regulation Induced by Butyrate Is Impaired in Inflamed Intestinal Mucosa from Patients with Ulcerative Colitis. Maria K. Magnusson, et al. Inflammation. 2020;43(2):507-517. PMC7170981, F5
Pathway figure: Evaluation of genes regulated by butyrate in controls and patients with UC
